Ehhadh, enoyl-Coenzyme A, hydratase/3-hydroxyacyl Coenzyme A dehydrogenase (Mus musculus)
============================================================

Lipid-related gene in the LIPID MAPS Proteome Database (LMP002250). Gene ID 74147. UniProt Q9DBM2.

Synonyms: 1300002P22Rik; HD; L-PBE; LBFP; LBP; MFP; MFP1; PBFE
Map Location: 16 B1 16
EC Number: 4.2.1.17
Catalytic Activity: (3S)-3-hydroxyacyl-CoA = trans-2(or 3)-enoyl- CoA + H(2)O.
Catalytic Activity: (3Z)-dodec-3-enoyl-CoA = (2E)-dodec-2-enoyl- CoA.
Catalytic Activity: (S)-3-hydroxyacyl-CoA + NAD(+) = 3-oxoacyl-CoA + NADH.
Enzyme Regulation: Enzyme activity enhanced by acetylation. {ECO:0000250}.
Pathway: Lipid metabolism; fatty acid beta-oxidation.
Ptm: Acetylated, leading to enhanced enzyme activity. Acetylation is enhanced by up to 80% after treatment either with trichostin A (TCA) or with nicotinamide (NAM) with highest increase on Lys-344. Acetylation and enzyme activity increased by about 1.5% on addition of fatty acids (By similarity). {ECO:0000250}.
Similarity: In the C-terminal section; belongs to the 3- hydroxyacyl-CoA dehydrogenase family. {ECO:0000305}.
Similarity: In the N-terminal section; belongs to the enoyl-CoA hydratase/isomerase family. {ECO:0000305}.
Subcellular Location: Peroxisome {ECO:0000250}.
Subunit: Monomer. {ECO:0000250}.
KEGG pathways: Carbon metabolism; Peroxisome; PPAR signaling pathway
GO function: 3-hydroxyacyl-CoA dehydrogenase activity (TAS); coenzyme binding (IEA); dodecenoyl-CoA delta-isomerase activity (IEA); enoyl-CoA hydratase activity (IEA)
GO process: acyl-CoA metabolic process (TAS); fatty acid beta-oxidation (IMP); internal protein amino acid acetylation (ISS)
GO component: cytosol (IEA); mitochondrion (IDA); nucleus (IEA); peroxisome (TAS)
Domains: 3-hydroxyacyl-CoA dehydrogenase, C-terminal; 3-hydroxyacyl-CoA dehydrogenase, NAD binding; 3-hydroxyacyl-CoA dehydrogenase, conserved site; 6-phosphogluconate dehydrogenase, C-terminal-like; ClpP/crotonase-like domain; Crotonase_core_superfam; Dehydrogenase, multihelical; Enoyl-CoA hydratase/isomerase, conserved site; NAD(P)-binding domain